Relations of Homo sapiens BASP1 in Comparative Toxicogenomics Database, through Pathway Commons
Gene-to-gene relations here were derived automatically, often by joining two papers through a shared chemical. They need not mean that one gene acts on the other.

BASP1 has its expression controlled by EPAS1 [PMID 30090327]; FGF2 [PMID 37664457]; MIR191 [PMID 29277653, 30090327]; NOG [PMID 27188386]; TGFB1 [PMID 20864298]; WT1 [PMID 30090327].
BASP1 is affected by (-)-demecolcine [PMID 23649840]; 17beta-estradiol [PMID 16474171, 22217510, 23019147]; 4,4'-sulfonyldiphenol [PMID 34186270]; Arsenic Trioxide [PMID 20458559]; Bisphenol B [PMID 34186270]; Lactic Acid [PMID 30851411]; Vincristine [PMID 23649840]; aflatoxin B1 [PMID 25378103, 27153756]; all-trans-retinoic acid [PMID 21934132, 33167477, 34742744]; aminoglutethimide [PMID 26102013]; aristolochic acid A [PMID 33212167]; benzo[a]pyrene [PMID 27901495]; bisphenol A [PMID 16474171, 32156529, 33376534, 34186270, 37567409]; bisphenol F [PMID 34186270]; caffeine [PMID 31195006]; carbamazepine [PMID 25979313]; chloropicrin [PMID 26352163]; cobalt dichloride [PMID 19320972]; coumarin [PMID 35688186]; dorsomorphin [PMID 27188386]; doxorubicin [PMID 29803840]; formaldehyde [PMID 23649840]; genistein [PMID 16474171]; hexadecanoic acid [PMID 28073184]; isotretinoin [PMID 20436886].
BASP1 is affected by lariciresinol [PMID 27417256]; norethisterone acetate [PMID 22217510]; paracetamol [PMID 17585979, 21420995]; polychlorobiphenyl [PMID 16474171]; ribonucleotide; sodium arsenite [PMID 29277653, 30090327]; tebuconazole [PMID 30458266]; temozolomide [PMID 31758290]; thapsigargin [PMID 22378314, 29453283]; trichostatin A [PMID 27188386]; tunicamycin [PMID 22378314]; valproic acid [PMID 24849673, 25979313]; zoledronic acid [PMID 24714768].